hsa-miR-30c
Organism: Homo sapiens
Identifier: MIMAT0000244

Regulation collected from pathway and interaction resources:
- NFKB1 (Nuclear factor NF-kappa-B p105 subunit) induces transcription of hsa-miR-30c [TransmiR; PMID 22431749, 26080425]
- CEBPA (CCAAT/enhancer-binding protein alpha) induces transcription of hsa-miR-30c [TransmiR; PMID 23974200]
- DNMT1 (DNA (cytosine-5)-methyltransferase 1) represses transcription of hsa-miR-30c [TransmiR; PMID 28222434]
- EGR1 (Early growth response protein 1) regulates transcription of hsa-miR-30c [TransmiR; PMID 20811575]
- GATA2 (Endothelial transcription factor GATA-2) induces transcription of hsa-miR-30c [TransmiR; PMID 27780851]
- STAT3 (Signal transducer and activator of transcription 3) induces transcription of hsa-miR-30c [TransmiR; PMID 24341525]